Pathway: Carotenoid biosynthesis
Organism: Corynebacterium glutamicum (strain ATCC 13032 / DSM 20300 / JCM 1318 / BCRC 11384 / CCUG 27702 / LMG 3730 / NBRC 12168 / NCIMB 10025 / NRRL B-2784 / 534)

Class: Carotenoid biosynthesis

Member: Lycopene elongase/hydratase, gene crtEb (Cgl0620), UniProt Q8NSP8, EC 2.5.1.149
  all-trans-lycopene + dimethylallyl diphosphate + A + H2O = nonaflavuxanthin + AH2 + diphosphate [RHEA:56124]
  nonaflavuxanthin + dimethylallyl diphosphate + A + H2O = flavuxanthin + AH2 + diphosphate [RHEA:56128]
  Location: Cell membrane; Multi-pass membrane protein
  Function: Catalyzes the elongation of the C(40) carotenoid all-trans-lycopene to the acyclic C(50) carotenoid flavuxanthin during decaprenoxanthin biosynthesis (PubMed:22963379). Acts as a bifunctional enzyme that catalyzes the elongation of lycopene by attaching a C(5) isoprene unit at C-2, as well as the hydroxylation of the new isoprene unit. The enzyme acts at both ends of the substrate, forming the C(50) carotenoid flavuxanthin via the C(45) intermediate nonaflavuxanthin (By similarity).
  Evidence for the pathway: experimental (PMID:22963379)
